Reaction: NAD+ + 3-Deoxy-D-sorbitol <-> NADH + H+ + 3-Deoxy-D-glucosone (SABIO-RK)

Ovis aries: L-iditol 2-dehydrogenase (EC 1.1.1.14).
  3-Deoxy-D-sorbitol + NAD+ => NADH + H+ + 3-Deoxy-D-glucosone; rate law Michaelis-Menten; pH 8, 30 °C; concentration(3-Deoxy-D-sorbitol) 0 to 0.038 M, Km(3-Deoxy-D-sorbitol) 0.0019 ± 0.0003 M, kcat 7.35 ± 0.25 s^-1, kcat/Km(3-Deoxy-D-sorbitol) 3850 ± 400 M^-1 s^-1, concentration(NAD+) 0.002 M